3-deoxy-D-glycero-D-galacto-nononate 9-phosphate synthase
Rhea reaction RHEA:49200

Enzyme classification: EC 2.5.1.132, 3-deoxy-D-glycero-D-galacto-nononate 9-phosphate synthase
Equation: aldehydo-D-mannose 6-phosphate + phosphoenolpyruvate + H2O = 3-deoxy-D-glycero-beta-D-galacto-non-2-ulopyranosonate 9-phosphate + phosphate
Left side:
- aldehydo-D-mannose 6-phosphate [aldehydo-D-mannose 6-phosphate(2−)]: CHEBI:231735; formula C6H11O9P, charge -2; SMILES O=C[C@@H](O)[C@@H](O)[C@H](O)[C@H](O)COP(=O)([O-])[O-]
- phosphoenolpyruvate [phosphonatoenolpyruvate]: CHEBI:58702; formula C3H2O6P, charge -3; SMILES C=C(OP(=O)([O-])[O-])C(=O)[O-]
- H2O [water]: CHEBI:15377; formula H2O, charge 0; SMILES O
Right side:
- 3-deoxy-D-glycero-beta-D-galacto-non-2-ulopyranosonate 9-phosphate [3-deoxy-D-glycero-β-D-galacto-nonulosonate 9-phosphate(3−)]: CHEBI:90987; formula C9H14O12P, charge -3; SMILES O=C([O-])[C@]1(O)C[C@H](O)[C@@H](O)[C@H]([C@H](O)[C@H](O)COP(=O)([O-])[O-])O1
- phosphate [hydrogenphosphate]: CHEBI:43474; formula HO4P, charge -2; SMILES O=P([O-])([O-])O
Reaction SMILES (left to right): [H]C(=O)[C@@H](O)[C@@H](O)[C@H](O)[C@H](O)COP(=O)([O-])[O-].C=C(OP(=O)([O-])[O-])C(=O)[O-].[H]O[H]>>[H][C@@]1([C@H](O)[C@H](O)COP(=O)([O-])[O-])O[C@](O)(C(=O)[O-])C[C@H](O)[C@H]1O.O=P([O-])([O-])O
Status: approved, chemically balanced.
Cross-references: MetaCyc RXN-9991; KEGG R11439

Enzymes curated in Swiss-Prot (2 proteins, 2 organisms):
- Drosophila melanogaster (Fruit fly): Nans, N-acetylneuraminate-9-phosphate synthase (Q9VG74; physiological direction left-to-right; experimental; PMID:11886840)
- Homo sapiens (Human): NANS, N-acetylneuraminate-9-phosphate synthase (Q9NR45; physiological direction left-to-right; experimental; PMID:10749855)

Literature: PMID:10438460, PMID:10749855, PMID:18804026
